Reaction: UTP + alpha-D-galactose 1-phosphate + H(+) = UDP-alpha-D-galactose + diphosphate
Mass and charge balanced.
Compounds:
- UTP (MNXM1101474; chebi:46398), C9H11N2O15P3, charge -4, SMILES O=C1C=CN([C@@H]2O[C@H](COP(=O)([O-])OP(=O)([O-])OP(=O)([O-])[O-])[C@@H](O)[C@H]2O)C(=O)N1
- alpha-D-galactose 1-phosphate (MNXM1364213; chebi:58336), C6H11O9P, charge -2, SMILES O=P([O-])([O-])O[C@H]1O[C@H](CO)[C@H](O)[C@H](O)[C@H]1O
- H(+) (MNXM1; mnx:PROTON), H, charge 1, SMILES [H+]
- UDP-alpha-D-galactose (MNXM1104754; chebi:66914), C15H22N2O17P2, charge -2, SMILES O=C1C=CN([C@@H]2O[C@H](COP(=O)([O-])OP(=O)([O-])O[C@H]3O[C@H](CO)[C@H](O)[C@H](O)[C@H]3O)[C@@H](O)[C@H]2O)C(=O)N1
- diphosphate (MNXM11; chebi:33019), HO7P2, charge -3, SMILES [H]OP(=O)([O-])OP(=O)([O-])[O-]

The same reaction in each source database:
- BiGG: Diphosphate + UDPgalactose = Alpha-D-Galactose 1-phosphate + H+ + UTP C9H11N2O15P3
- KEGG: UTP + alpha-D-Galactose 1-phosphate <=> Diphosphate + UDP-alpha-D-galactose
- MetaCyc: H+ + alpha-D-galactose 1-phosphate + UTP <=> UDP-alpha-D-galactose + diphosphate
- Rhea: alpha-D-galactose 1-phosphate + UTP + H(+) = UDP-alpha-D-galactose + diphosphate
- SABIO-RK: UTP + alpha-D-Galactose 1-phosphate = Diphosphate + UDPgalactose
- ModelSEED: UTP + D-Galactose 1-phosphate = PPi + UDP-galactose
- ModelSEED: UTP + D-Galactose 1-phosphate = PPi + UDP-D-galactopyranose
- VMH: h + UTP + D-galactopyranose 1-phosphate => UDP-D-galactose(2-) + Diphosphate

Names: Galactose 1 phosphate uridylyltransferase; UTP:alpha-D-galactose-1-phosphate uridylyltransferase; Galactose-1-phosphate uridylyltransferase; R00502; UDPgalactose pyrophosphorylase; UTP--hexose-1-phosphate uridylyltransferase; UTP-hexose-1-phosphate uridylyltransferase; UTP:alpha-D-hexose-1-phosphate uridylyltransferase; alpha-D-galactose 1-phosphate uridylyltransferase; galactose 1-phosphate uridyltransferase; galactose 1-phosphate uridylyltransferase; galactose-1-phosphate uridylyltransferase; galactose-1-phosphateuridylyltransferase-irreversible; uridine diphosphate galactose pyrophosphorylase; uridine diphosphogalactose pyrophosphorylase; UTPHEXPURIDYLYLTRANS-RXN.d; UTP-monosaccharide-1-phosphate uridylyltransferase; UTP--glucose-1-phosphate uridylyltransferase
EC numbers: 2.7.7.10 (UTP--hexose-1-phosphate uridylyltransferase); 2.7.7.64 (UTP-monosaccharide-1-phosphate uridylyltransferase); 2.7.7.9 (UTP--glucose-1-phosphate uridylyltransferase)
Source identifiers: BiGG GALT, KEGG R00502, MetaCyc UTPHEXPURIDYLYLTRANS-RXN, Rhea 14209, SABIO-RK 932, ModelSEED rxn00355, ModelSEED rxn29945, ModelSEED rxn42452, VMH GALT
MetaNetX MNXR144933
